Relations of Homo sapiens ZMIZ2 in Comparative Toxicogenomics Database, through Pathway Commons

ZMIZ2 is affected by (+)-catechin [PMID 24763279]; 17beta-estradiol [PMID 20660070]; 2-palmitoylglycerol [PMID 37199045]; Arsenic [PMID 32525701]; N(alpha)-methyl-L-tryptophan [PMID 31054353]; Vincristine [PMID 23649840]; Zinc deficiency [PMID 18356318]; acrolein [PMID 32699268]; all-trans-retinoic acid [PMID 33167477]; alpha-pinene [PMID 32699268]; benzo[a]pyrene [PMID 27901495]; butanal [PMID 26079696]; cadmium atom [PMID 35301059]; dicrotophos [PMID 28302478]; formaldehyde [PMID 23649840]; ozone [PMID 32699268]; progesterone [PMID 20660070]; propanal [PMID 26079696]; sodium dodecyl sulfate [PMID 31734321]; tunicamycin [PMID 22378314]; valproic acid [PMID 15901671, 23179753, 25979313, 28001369, 29154799]; volatile organic compound [PMID 32699268].